A lipid-related gene of Mus musculus (LIPID MAPS Proteome Database).

EC Number: 1.3.8.8
Summary: This gene encodes a homotetrameric mitochondrial flavoprotein and is a member of the acyl-CoA dehydrogenase family. Members of this family catalyze the first step of fatty acid beta-oxidation, forming a C2-C3 trans-double bond in a FAD-dependent reaction. As beta-oxidation cycles through its four steps, each member of the acyl-CoA dehydrogenase family works at an optimum fatty acid chain-length. This enzyme has its optimum length between C12- and C16-acylCoA. In mice, deficiency of this gene can cause sudden death, cardiomyopathy as well as fasting and cold intolerance. [provided by RefSeq, Nov 2012]
Catalytic Activity: Long-chain-acyl-CoA + electron-transfer flavoprotein = long-chain-2,3-dehydroacyl-CoA + reduced electron- transfer flavoprotein.
Cofactor: Name=FAD; Xref=ChEBI:CHEBI:57692;
Pathway: Lipid metabolism; mitochondrial fatty acid beta- oxidation.
Ptm: Acetylation at Lys-318 and Lys-322 in proximity of the cofactor-binding sites strongly reduces catalytic activity. These sites are deacetylated by SIRT3. {ECO:0000269 PubMed:23576753, ECO:0000269 PubMed:24121500}.
Similarity: Belongs to the acyl-CoA dehydrogenase family. {ECO:0000305}.
Subcellular Location: Mitochondrion matrix.
Subunit: Homotetramer.
KEGG pathways: PPAR signaling pathway
GO function: fatty-acyl-CoA binding (IEA); flavin adenine dinucleotide binding (IEA); long-chain-acyl-CoA dehydrogenase activity (IMP); palmitoyl-CoA oxidase activity (IMP)
GO process: carnitine catabolic process (IMP); carnitine metabolic process, CoA-linked (IMP); cellular lipid catabolic process (IMP); fatty acid beta-oxidation using acyl-CoA dehydrogenase (IMP); long-chain fatty acid catabolic process (IEA); negative regulation of fatty acid biosynthetic process (IMP); negative regulation of fatty acid oxidation (IMP); oxidation-reduction process (IMP); protein homotetramerization (IEA); regulation of cholesterol metabolic process (IMP); temperature homeostasis (IMP)
GO component: mitochondrial matrix (IEA); mitochondrial membrane (IEA); mitochondrion (IDA)
Domains: Acyl-CoA dehydrogenase, conserved site; Acyl-CoA dehydrogenase/oxidase C-terminal; Acyl-CoA dehydrogenase/oxidase, N-terminal; Acyl-CoA dehydrogenase/oxidase, N-terminal and middle domain; Acyl-CoA oxidase/dehydrogenase, central domain

This is Acadl, acyl-Coenzyme A dehydrogenase, long-chain (Mus musculus).